Chlorpropham
Homo sapiens, Comparative Toxicogenomics Database, MeSH D002748

Chlorpropham results in increased expression of mRNA:
- AR (PMID 21310686)

Interactions in context:
- Chlorpropham inhibits the reaction [Dihydrotestosterone results in increased expression of AR mRNA] (PMID 21310686)
- Chlorpropham inhibits the reaction [CGB3 protein results in increased abundance of Testosterone] (PMID 19368227)
- [Maleic Hydrazide co-treated with Chlorpropham] results in increased expression of CYP3A4 mRNA (PMID 25028461)
- Chlorpropham binds to and results in increased activity of NR1I2 protein (PMID 21115097)
- [Maleic Hydrazide co-treated with Chlorpropham] results in increased activity of NR1I2 protein (PMID 25028461)

Effects on cell and tissue processes:
- Chlorpropham inhibits the reaction [Testosterone results in increased androgen receptor signaling pathway] (PMID 19368227)
- Chlorpropham inhibits the reaction [CGB3 protein results in increased ovulation from ovarian follicle], in Ovarian Follicle (PMID 19368227)
